Isoleucine Degradation (SMP0002431, PW002538)

Organism: Arabidopsis thaliana
Category: Metabolite Pathway / Metabolic

Steps
1. L-Isoleucine + Hydrogen Ion => (S)-3-methyl-2-oxopentanoate + Carbon dioxide; catalyst: Branched-chain-amino-acid aminotransferase 6 (AT1G50110)
2. Transport: (S)-3-methyl-2-oxopentanoate [Mitochondrial Matrix] => (S)-3-methyl-2-oxopentanoate [Cytosol]
3. Coenzyme A + (S)-3-methyl-2-oxopentanoate + NAD => NADH + Carbon dioxide + 2-Methylbutyryl-CoA; catalyst: branched-chain keto-acid dehydrogenase complex (LPD2, AT5G09300, DIN4, BCE2); EC 1.2.4.4
4. Oxidized flavoprotein + 2-Methylbutyryl-CoA => Reduced flavoprotein + Tiglyl-CoA
5. Water + Tiglyl-CoA => 2-Methyl-3-hydroxybutyryl-CoA
6. 2-Methyl-3-hydroxybutyryl-CoA + NAD => NADH + Hydrogen Ion + 2-Methylacetoacetyl-CoA
7. 2-Methylacetoacetyl-CoA => Coenzyme A + Acetyl-CoA + Propionyl-CoA
8. L-Isoleucine + Oxoglutaric acid => L-Glutamic acid + (S)-3-methyl-2-oxopentanoate; catalyst: Branched-chain-amino-acid aminotransferase 1, mitochondrial (BCAT-1)

Proteins
Branched-chain-amino-acid aminotransferase 6 (AT1G50110, Q9LPM9); Dihydrolipoyl dehydrogenase 2, mitochondrial (LPD2, Q9M5K2); Lipoamide acyltransferase component of branched-chain alpha-keto acid dehydrogenase complex, mitochondrial (BCE2, Q9M7Z1); 2-oxoisovalerate dehydrogenase subunit beta 2, mitochondrial (DIN4, Q9LDY2); 2-oxoisovalerate dehydrogenase subunit alpha 2, mitochondrial (AT5G09300, Q84JL2); Branched-chain-amino-acid aminotransferase 1, mitochondrial (BCAT-1, Q93Y32); Reduced flavoprotein; Oxidized flavoprotein

Metabolites
(S)-3-methyl-2-oxopentanoate; 2-Methyl-3-hydroxybutyryl-CoA; 2-Methylacetoacetyl-CoA; 2-Methylbutyryl-CoA; Acetyl-CoA; Carbon dioxide; Coenzyme A; Hydrogen Ion; L-Glutamic acid; L-Isoleucine; NAD; NADH; Oxoglutaric acid; Propionyl-CoA; Tiglyl-CoA; Water

Summary
The degradation of isoleucine starts either in the mitochondria or the cytosol. L-isoleucine reacts with 2-oxoglutarate through a branch-chain amino acid aminotransferase resulting in the release of L-glutamate and 3-methyl-2-oxopentanoate. The latter compound reacts with 2-oxoisovalerate carboxy-lyase resulting in the release of carbon dioxide and methylbutanoyl. Methylbutanol reacts with oxidized flavoproteins resulting in the release of a reduced flavoprotein and tiglyl-CoA. The latter then reacts with water resulting in the release of 2-methyl-3-hydroxybutyryl-CoA. The latter compound reacts with NAD resulting in the release of NADH, hydrogen ion and 2-methylacetoacetyl-CoA. The latter then reacts with a Coenzyme A resulting in the release of propanoyl-CoA and acetyl-CoA. This degradation pathways may be an important detoxification mechanism to prevent the build up of branched chain aminoacids and their derived alpha-keto acids which are cytotoxic.

References
PMID 22303262, PMID 12068099, PMID 10681595, PMID 16666252, PMID 16667190, PMID 15821880, PMID 14764908, PMID 23961884, PMID 16923016, PMID 18162591, PMID 11598235, PMID 16415216, PMID 11130712, PMID 27862469, PMID 11130714